Transport, Inner Membrane in Escherichia coli O139:H28 str. E24377A (part 3 of 3)
Subsystem of iEcE24377_1341, a genome-scale metabolic model of Escherichia coli O139:H28 str. E24377A. It holds 321 reactions and 235 genes.

214. Phosphatidylglycerol transport via ABC system (n-C14:0, periplasm) (PG140abcpp)
   ATP [cytosol] + H2O [cytosol] + Phosphatidylglycerol (ditetradecanoyl, n-C14:0) [cytosol] → ADP [cytosol] + H+ [cytosol] + Phosphatidylglycerol (ditetradecanoyl, n-C14:0) [periplasm] + Phosphate [cytosol]
   Genes: msbA [EcE24377A_1012]

215. Phosphatidylglycerol transport via ABC system (n-C14:1, periplasm) (PG141abcpp)
   ATP [cytosol] + H2O [cytosol] + Phosphatidylglycerol (ditetradec-7-enoyl, n-C14:1) [cytosol] → ADP [cytosol] + H+ [cytosol] + Phosphatidylglycerol (ditetradec-7-enoyl, n-C14:1) [periplasm] + Phosphate [cytosol]
   Genes: msbA [EcE24377A_1012]

216. Phosphatidylglycerol transport via ABC system (n-C16:0, periplasm) (PG160abcpp)
   ATP [cytosol] + H2O [cytosol] + Phosphatidylglycerol (dihexadecanoyl, n-C16:0) [cytosol] → ADP [cytosol] + H+ [cytosol] + Phosphatidylglycerol (dihexadecanoyl, n-C16:0) [periplasm] + Phosphate [cytosol]
   Genes: msbA [EcE24377A_1012]

217. Phosphatidylglycerol transport via ABC system (n-C16:1, periplasm) (PG161abcpp)
   ATP [cytosol] + H2O [cytosol] + Phosphatidylglycerol (dihexadec-9-enoyl, n-C16:1) [cytosol] → ADP [cytosol] + H+ [cytosol] + Phosphatidylglycerol (dihexadec-9-enoyl, n-C16:1) [periplasm] + Phosphate [cytosol]
   Genes: msbA [EcE24377A_1012]

218. Phosphatidylglycerol transport via ABC system (n-C18:0, periplasm) (PG180abcpp)
   ATP [cytosol] + H2O [cytosol] + Phosphatidylglycerol (dioctadecanoyl, n-C18:0) [cytosol] → ADP [cytosol] + H+ [cytosol] + Phosphatidylglycerol (dioctadecanoyl, n-C18:0) [periplasm] + Phosphate [cytosol]
   Genes: msbA [EcE24377A_1012]

219. Phosphatidylglycerol transport via ABC system (n-C18:1, periplasm) (PG181abcpp)
   ATP [cytosol] + H2O [cytosol] + Phosphatidylglycerol (dioctadec-11-enoyl, n-C18:1) [cytosol] → ADP [cytosol] + H+ [cytosol] + Phosphatidylglycerol (dioctadec-11-enoyl, n-C18:1) [periplasm] + Phosphate [cytosol]
   Genes: msbA [EcE24377A_1012]

220. Protoheme transport via ABC system (periplasm) (PHEMEabcpp), EC 3.6.3.41
   ATP [cytosol] + H2O [cytosol] + Protoheme [cytosol] → ADP [cytosol] + H+ [cytosol] + Protoheme [periplasm] + Phosphate [cytosol]
   Genes: ccmA [EcE24377A_2500] and ccmB [EcE24377A_2499] and ccmC [EcE24377A_2498] and ccmD [EcE24377A_2497] and ccmE [EcE24377A_2496]

221. L-phenylalanine reversible transport via proton symport (periplasm) (PHEt2rpp)
   H+ [periplasm] + L-Phenylalanine [periplasm] ⇌ H+ [cytosol] + L-Phenylalanine [cytosol]
   Genes: EcE24377A_1653 or aroP [EcE24377A_0114] or pheP [EcE24377A_0594]

222. 3-phenylpropionate transport via proton symport, reversible (periplasm) (PPPNt2rpp)
   H+ [periplasm] + Phenylpropanoate [periplasm] ⇌ H+ [cytosol] + Phenylpropanoate [cytosol]
   Genes: hcaT [EcE24377A_2820]

223. Pantothenate sodium symporter (periplasm) (PNTOt4pp)
   Sodium [periplasm] + (R)-Pantothenate [periplasm] → Sodium [cytosol] + (R)-Pantothenate [cytosol]
   Genes: panF [EcE24377A_3742]

224. Propanal transport via channel (periplasm) (PPALtpp)
   Propanal [cytosol] ⇌ Propanal [periplasm]

225. Na+/Propionate symporter (periplasm) (PPAt4pp)
   Sodium [periplasm] + Propionate (n-C3:0) [periplasm] → Sodium [cytosol] + Propionate (n-C3:0) [cytosol]
   Genes: putP [EcE24377A_1135]

226. L-Prolinylglycine (Pro-Gly) transport via ABC system (periplasm) (PROGLYabcpp)
   ATP [cytosol] + H2O [cytosol] + L-Prolinylglycine [periplasm] → ADP [cytosol] + H+ [cytosol] + Phosphate [cytosol] + L-Prolinylglycine [cytosol]
   Genes: dppA [EcE24377A_4037] and dppB [EcE24377A_4035] and dppC [EcE24377A_4034] and dppD [EcE24377A_4033] and dppF [EcE24377A_4032]

227. L-proline transport via ABC system (periplasm) (PROabcpp)
   ATP [cytosol] + H2O [cytosol] + L-Proline [periplasm] → ADP [cytosol] + H+ [cytosol] + Phosphate [cytosol] + L-Proline [cytosol]
   Genes: proV [EcE24377A_2958] and proW [EcE24377A_2959] and proX [EcE24377A_2960]

228. L-proline reversible transport via proton symport (periplasm) (PROt2rpp)
   H+ [periplasm] + L-Proline [periplasm] ⇌ H+ [cytosol] + L-Proline [cytosol]
   Genes: proP [EcE24377A_4665]

229. Na+/Proline-L symporter (periplasm) (PROt4pp)
   Sodium [periplasm] + L-Proline [periplasm] → Sodium [cytosol] + L-Proline [cytosol]
   Genes: putP [EcE24377A_1135]

230. Psicoselysine transport via proton symport (periplasm) (PSCLYSt2pp)
   H+ [periplasm] + Psicoselysine [periplasm] → H+ [cytosol] + Psicoselysine [cytosol]
   Genes: EcE24377A_3840

231. Orotate transport via proton symport (2 H) (periplasm) (OROTt2_2pp)
   2 H+ [periplasm] + Orotate [periplasm] → 2 H+ [cytosol] + Orotate [cytosol]
   Genes: dctA [EcE24377A_4016]

232. Putrescine transport via ABC system (periplasm) (PTRCabcpp), EC 3.6.3.31
   ATP [cytosol] + H2O [cytosol] + Putrescine [periplasm] → ADP [cytosol] + H+ [cytosol] + Phosphate [cytosol] + Putrescine [cytosol]
   Genes: (potF [EcE24377A_0926] and potG [EcE24377A_0927] and potH [EcE24377A_0928] and potI [EcE24377A_0929]) or (potA [EcE24377A_1289] and potB [EcE24377A_1288] and potC [EcE24377A_1247] and potD [EcE24377A_1246]) or (ydcS [EcE24377A_1619] and ydcT [EcE24377A_1620] and ydcU [EcE24377A_1621] and ydcV [EcE24377A_1622])

233. Putrescine/ornithine antiporter (periplasm) (PTRCORNt7pp)
   Ornithine [cytosol] + Putrescine [periplasm] ⇌ Ornithine [periplasm] + Putrescine [cytosol]
   Genes: potE [EcE24377A_0717]

234. Arginine/ornithine antiporter (periplasm) (ARGORNt7pp)
   L-Arginine [periplasm] + Ornithine [cytosol] ⇌ L-Arginine [cytosol] + Ornithine [periplasm]
   Genes: arcD [EcE24377A_1813]

235. Arginine/agmatine antiport (periplasm) (ARGAGMt7pp)
   Agmatine [cytosol] + L-Arginine [periplasm] ⇌ Agmatine [periplasm] + L-Arginine [cytosol]
   Genes: adiC [EcE24377A_4669]

236. L-arginine transport out via proton antiport (cytoplasm to periplasm) (ARGt3pp)
   L-Arginine [cytosol] + H+ [periplasm] → L-Arginine [periplasm] + H+ [cytosol]
   Genes: argO [EcE24377A_3250]

237. L-arginine transport via ABC system (periplasm) (ARGabcpp), EC 3.6.3.21
   L-Arginine [periplasm] + ATP [cytosol] + H2O [cytosol] → ADP [cytosol] + L-Arginine [cytosol] + H+ [cytosol] + Phosphate [cytosol]
   Genes: (argT [EcE24377A_2604] and hisM [EcE24377A_2601] and hisP [EcE24377A_2600] and hisQ [EcE24377A_2602]) or (artI [EcE24377A_0936] and artJ [EcE24377A_0932] and artM [EcE24377A_0934] and artP [EcE24377A_0937] and artQ [EcE24377A_0935])

238. Ornithine transport via ABC system (periplasm) (ORNabcpp), EC 3.6.3.21
   ATP [cytosol] + H2O [cytosol] + Ornithine [periplasm] → ADP [cytosol] + H+ [cytosol] + Ornithine [cytosol] + Phosphate [cytosol]
   Genes: argT [EcE24377A_2604] and hisM [EcE24377A_2601] and hisP [EcE24377A_2600] and hisQ [EcE24377A_2602]

239. Putrescine transport in via proton symport (PTRCt2pp)
   H+ [periplasm] + Putrescine [periplasm] → H+ [cytosol] + Putrescine [cytosol]
   Genes: EcE24377A_1505 or potE [EcE24377A_0717]

240. Pyridoxamine import (PYDAMtpp)
   Pyridoxamine [periplasm] → Pyridoxamine [cytosol]

241. D-ribose transport via ABC system (periplasm) (RIBabcpp), EC 3.6.3.17
   ATP [cytosol] + H2O [cytosol] + D-Ribose [periplasm] → ADP [cytosol] + H+ [cytosol] + Phosphate [cytosol] + D-Ribose [cytosol]
   Genes: (EcE24377A_4800 and EcE24377A_4797 and EcE24377A_4798 and EcE24377A_4799) or (rbsA [EcE24377A_4265] and rbsB [EcE24377A_4267] and rbsC [EcE24377A_4266] and rbsD [EcE24377A_4264])

242. L-rhamnose transport via proton symport (periplasm) (RMNtpp)
   H+ [periplasm] + L-Rhamnose [periplasm] → H+ [cytosol] + L-Rhamnose [cytosol]
   Genes: rhaT [EcE24377A_4438]

243. Pyridoxine import (PYDXNtpp)
   Pyridoxine [periplasm] → Pyridoxine [cytosol]

244. Pyridoxal import (PYDXtpp)
   Pyridoxal [periplasm] → Pyridoxal [cytosol]

245. Quinate transport (periplasm) (QUIN2tpp)
   Quinate [periplasm] ⇌ Quinate [cytosol]

246. Phosphatidate transport via ABC system (n-C12:0, periplasm) (PA120abcpp)
   ATP [cytosol] + H2O [cytosol] + 1,2-didodecanoyl-sn-glycerol 3-phosphate [cytosol] → ADP [cytosol] + H+ [cytosol] + 1,2-didodecanoyl-sn-glycerol 3-phosphate [periplasm] + Phosphate [cytosol]
   Genes: msbA [EcE24377A_1012]

247. D-sorbitol transport via PEP:Pyr PTS (periplasm) (SBTptspp)
   Phosphoenolpyruvate [cytosol] + D-Sorbitol [periplasm] → Pyruvate [cytosol] + D-Sorbitol 6-phosphate [cytosol]
   Genes: ptsH [EcE24377A_2702] and ptsI [EcE24377A_2703] and srlA [EcE24377A_2986] and srlB [EcE24377A_2988] and srlE [EcE24377A_2987]

248. Phosphatidate transport via ABC system (n-C14:0, periplasm) (PA140abcpp)
   ATP [cytosol] + H2O [cytosol] + 1,2-ditetradecanoyl-sn-glycerol 3-phosphate [cytosol] → ADP [cytosol] + H+ [cytosol] + 1,2-ditetradecanoyl-sn-glycerol 3-phosphate [periplasm] + Phosphate [cytosol]
   Genes: msbA [EcE24377A_1012]

249. Phosphatidate transport via ABC system (n-C14:1, periplasm) (PA141abcpp)
   ATP [cytosol] + H2O [cytosol] + 1,2-ditetradec-7-enoyl-sn-glycerol 3-phosphate [cytosol] → ADP [cytosol] + H+ [cytosol] + 1,2-ditetradec-7-enoyl-sn-glycerol 3-phosphate [periplasm] + Phosphate [cytosol]
   Genes: msbA [EcE24377A_1012]

250. Phosphatidate transport via ABC system (n-C16:0, periplasm) (PA160abcpp)
   ATP [cytosol] + H2O [cytosol] + 1,2-dihexadecanoyl-sn-glycerol 3-phosphate [cytosol] → ADP [cytosol] + H+ [cytosol] + 1,2-dihexadecanoyl-sn-glycerol 3-phosphate [periplasm] + Phosphate [cytosol]
   Genes: msbA [EcE24377A_1012]

251. Phosphatidate transport via ABC system (n-C16:1, periplasm) (PA161abcpp)
   ATP [cytosol] + H2O [cytosol] + 1,2-dihexadec-9-enoyl-sn-glycerol 3-phosphate [cytosol] → ADP [cytosol] + H+ [cytosol] + 1,2-dihexadec-9-enoyl-sn-glycerol 3-phosphate [periplasm] + Phosphate [cytosol]
   Genes: msbA [EcE24377A_1012]

252. L-serine reversible transport via proton symport (periplasm) (SERt2rpp)
   H+ [periplasm] + L-Serine [periplasm] ⇌ H+ [cytosol] + L-Serine [cytosol]
   Genes: EcE24377A_3101 or tdcC [EcE24377A_3590]

253. L-serine via sodium symport (periplasm) (SERt4pp)
   Sodium [periplasm] + L-Serine [periplasm] → Sodium [cytosol] + L-Serine [cytosol]
   Genes: sstT [EcE24377A_3557]

254. Sucrose transport via PEP:Pyr  (periplasm) (SUCptspp)
   Phosphoenolpyruvate [cytosol] + Sucrose [periplasm] → Pyruvate [cytosol] + Sucrose 6-phosphate [cytosol]
   Genes: crr [EcE24377A_2704] and murP [EcE24377A_2715] and ptsH [EcE24377A_2702] and ptsI [EcE24377A_2703]

255. Sulfoacetate transport via ABC system (periplasm) (SULFACabcpp)
   ATP [cytosol] + H2O [cytosol] + Sulfoacetate [periplasm] → ADP [cytosol] + H+ [cytosol] + Phosphate [cytosol] + Sulfoacetate [cytosol]
   Genes: EcE24377A_1051 and ssuB [EcE24377A_1035] and EcE24377A_1036

256. Shikimate transport in via proton symport (periplasm) (SKMt2pp)
   H+ [periplasm] + Shikimate [periplasm] → H+ [cytosol] + Shikimate [cytosol]
   Genes: shiA [EcE24377A_2263]

257. Thiol:disulfide reductase (DsbC) (TDSR1)
   Protein disulfide isomerase II (oxidized) [periplasm] + Fused thiol:disulfide interchange protein (reduced) [cytosol] → Protein disulfide isomerase II (reduced) [periplasm] + Fused thiol:disulfide interchange protein (oxidized) [cytosol]
   Genes: dsbC [EcE24377A_3219] and dsbD [EcE24377A_4691]

258. Thiol:disulfide reductase (DsbG) (TDSR2)
   Fused thiol:disulfide interchange protein (reduced) [cytosol] + Periplasmic disulfide isomerase/thiol-disulphide oxidase (oxidized) [periplasm] → Fused thiol:disulfide interchange protein (oxidized) [cytosol] + Periplasmic disulfide isomerase/thiol-disulphide oxidase (reduced) [periplasm]
   Genes: dsbD [EcE24377A_4691] and dsbG [EcE24377A_0625]

259. Thymidine transport in via proton symport (periplasm) (THMDt2pp)
   H+ [periplasm] + Thymidine [periplasm] → H+ [cytosol] + Thymidine [cytosol]
   Genes: nupC [EcE24377A_2683] or nupG [EcE24377A_3310]

260. Thiamine transport via ABC system (periplasm) (THMabcpp)
   ATP [cytosol] + H2O [cytosol] + Thiamin [periplasm] → ADP [cytosol] + H+ [cytosol] + Phosphate [cytosol] + Thiamin [cytosol]
   Genes: thiB [EcE24377A_0070] and thiP [EcE24377A_0069] and thiQ [EcE24377A_0068]

261. Trehalose transport via PEP:Pyr PTS (periplasm) (TREptspp), EC 2.7.1.69
   Phosphoenolpyruvate [cytosol] + Trehalose [periplasm] → Pyruvate [cytosol] + Alpha,alpha'-Trehalose 6-phosphate [cytosol]
   Genes: crr [EcE24377A_2704] and ptsH [EcE24377A_2702] and ptsI [EcE24377A_2703] and treB [EcE24377A_4812]

262. L-tryptophan reversible transport via proton symport (periplasm) (TRPt2rpp)
   H+ [periplasm] + L-Tryptophan [periplasm] ⇌ H+ [cytosol] + L-Tryptophan [cytosol]
   Genes: mtr [EcE24377A_3643] or tnaB [EcE24377A_4218] or EcE24377A_1653 or aroP [EcE24377A_0114]

263. Thymine transport out via proton antiport (periplasm) (THYMt3pp)
   H+ [periplasm] + Thymine [cytosol] → H+ [cytosol] + Thymine [periplasm]

264. L-tyrosine reversible transport via proton symport (periplasm) (TYRt2rpp)
   H+ [periplasm] + L-Tyrosine [periplasm] ⇌ H+ [cytosol] + L-Tyrosine [cytosol]
   Genes: EcE24377A_1653 or tyrP [EcE24377A_2140] or aroP [EcE24377A_0114] or pheP [EcE24377A_0594]

265. L-valine transport via ABC system (periplasm) (VALabcpp)
   ATP [cytosol] + H2O [cytosol] + L-Valine [periplasm] → ADP [cytosol] + H+ [cytosol] + Phosphate [cytosol] + L-Valine [cytosol]
   Genes: livF [EcE24377A_3933] and livG [EcE24377A_3934] and livH [EcE24377A_3936] and livJ [EcE24377A_3942] and livM [EcE24377A_3935]

266. L-valine reversible transport via proton symport (periplasm) (VALt2rpp)
   H+ [periplasm] + L-Valine [periplasm] ⇌ H+ [cytosol] + L-Valine [cytosol]
   Genes: brnQ [EcE24377A_0431] or (EcE24377A_2966 and EcE24377A_2965)

267. Xanthine transport in via proton symport (periplasm) (XANt2pp)
   H+ [periplasm] + Xanthine [periplasm] → H+ [cytosol] + Xanthine [cytosol]
   Genes: yicE [EcE24377A_4158] or EcE24377A_3208

268. Xanthine reversible transport (periplasm) (XANtpp)
   Xanthine [periplasm] ⇌ Xanthine [cytosol]

269. L-xylulose transport in via proton symport (periplasm) (XYLUt2pp)
   H+ [periplasm] + L-Xylulose [periplasm] → H+ [cytosol] + L-Xylulose [cytosol]
   Genes: EcE24377A_4074 and EcE24377A_4075 and yiaO [EcE24377A_4076]

270. D-xylose transport via ABC system (periplasm) (XYLabcpp)
   ATP [cytosol] + H2O [cytosol] + D-Xylose [periplasm] → ADP [cytosol] + H+ [cytosol] + Phosphate [cytosol] + D-Xylose [cytosol]
   Genes: xylF [EcE24377A_4062] and xylG [EcE24377A_4063] and xylH [EcE24377A_4064]

271. D-xylose transport in via proton symport (periplasm) (XYLt2pp)
   H+ [periplasm] + D-Xylose [periplasm] → H+ [cytosol] + D-Xylose [cytosol]
   Genes: xylE [EcE24377A_4582]

272. Hexanoate transport via proton symport, reversible (periplasm) (HEXt2rpp)
   H+ [periplasm] + Hexanoate (n-C6:0) [periplasm] ⇌ H+ [cytosol] + Hexanoate (n-C6:0) [cytosol]

273. 4-hydroxy-L-threonine transport (4HTHRtrpp)
   4-Hydroxy-L-threonine [periplasm] + H+ [periplasm] ⇌ 4-Hydroxy-L-threonine [cytosol] + H+ [cytosol]
   Genes: tdcC [EcE24377A_3590]

274. 1-deoxy-d-xyluose transport (DXYLUDtpp)
   1-deoxy-D-xylulose [periplasm] + H+ [periplasm] → 1-deoxy-D-xylulose [cytosol] + H+ [cytosol]

275. Uracil transport in via proton symport (periplasm) (URAt2pp_copy1)
   H+ [periplasm] + Uracil [periplasm] → H+ [cytosol] + Uracil [cytosol]
   Genes: uraA [EcE24377A_2780]

276. Uracil transport in via proton symport (periplasm) (URAt2pp_copy2)
   H+ [periplasm] + Uracil [periplasm] ⇌ H+ [cytosol] + Uracil [cytosol]
   Genes: EcE24377A_1124

277. Urea transport via facilitate diffusion (periplasm) (UREAtpp)
   Urea [periplasm] ⇌ Urea [cytosol]
   Genes: glpF [EcE24377A_4461]

278. Uridine transport in via proton symport (periplasm) (URIt2pp_copy1)
   H+ [periplasm] + Uridine [periplasm] → H+ [cytosol] + Uridine [cytosol]
   Genes: nupC [EcE24377A_2683] or nupG [EcE24377A_3310]

279. N-Acetyl-D-galactosamine transport via PEP:Pyr PTS  (periplasm) (ACGALptspp)
   N-Acetyl-D-galactosamine [periplasm] + Phosphoenolpyruvate [cytosol] → N Acetyl D galactosamine 6 phosphate [cytosol] + Pyruvate [cytosol]
   Genes: agaV [EcE24377A_3613] and agaW [EcE24377A_3614] and agaE [EcE24377A_3615] and agaF [EcE24377A_3616] and nagA2 [EcE24377A_3617]

280. L-arabinose transport via ABC system (periplasm) (ARBabcpp), EC 3.6.3.17
   L-Arabinose [periplasm] + ATP [cytosol] + H2O [cytosol] → ADP [cytosol] + L-Arabinose [cytosol] + H+ [cytosol] + Phosphate [cytosol]
   Genes: araF [EcE24377A_2132] and araG [EcE24377A_2131] and araH [EcE24377A_2130]

281. L-arabinose transport via proton symport (periplasm) (ARBt2rpp)
   L-Arabinose [periplasm] + H+ [periplasm] ⇌ L-Arabinose [cytosol] + H+ [cytosol]
   Genes: araE [EcE24377A_3162]

282. L-arabinose transport via proton antiport (periplasm) (ARBt3ipp)
   L-Arabinose [cytosol] + H+ [periplasm] → L-Arabinose [periplasm] + H+ [cytosol]
   Genes: sotB [EcE24377A_1730]

283. Lysine/Cadaverine antiporter (periplasm) (CADVtpp)
   1,5-Diaminopentane [cytosol] + H+ [periplasm] + L-Lysine [periplasm] → 1,5-Diaminopentane [periplasm] + H+ [cytosol] + L-Lysine [cytosol]
   Genes: EcE24377A_4687

284. L-lysine transport out via proton antiport (cytoplasm to periplasm) (LYSt3pp)
   H+ [periplasm] + L-Lysine [cytosol] → H+ [cytosol] + L-Lysine [periplasm]
   Genes: argO [EcE24377A_3250]

285. L-lysine transport via ABC system (periplasm) (LYSabcpp), EC 3.6.3.21
   ATP [cytosol] + H2O [cytosol] + L-Lysine [periplasm] → ADP [cytosol] + H+ [cytosol] + L-Lysine [cytosol] + Phosphate [cytosol]
   Genes: argT [EcE24377A_2604] and hisM [EcE24377A_2601] and hisP [EcE24377A_2600] and hisQ [EcE24377A_2602]

286. L-lysine transport in via proton symport (periplasm) (LYSt2pp)
   H+ [periplasm] + L-Lysine [periplasm] → H+ [cytosol] + L-Lysine [cytosol]
   Genes: lysP [EcE24377A_2453]

287. Citrate transport out via proton antiport (periplasm) (CITt3pp)
   Citrate [cytosol] + H+ [periplasm] → Citrate [periplasm] + H+ [cytosol]

288. Citrate transport via succinate antiport (periplasm) (CITt7pp)
   Citrate [periplasm] + Succinate [cytosol] → Citrate [cytosol] + Succinate [periplasm]
   Genes: citT [EcE24377A_0634]

289. Succinate transport via proton symport (2 H) (periplasm) (SUCCt2_2pp)
   2 H+ [periplasm] + Succinate [periplasm] → 2 H+ [cytosol] + Succinate [cytosol]
   Genes: dctA [EcE24377A_4016]

290. Succinate:aspartate antiporter (periplasm) (SUCASPtpp)
   L-Aspartate [periplasm] + Succinate [cytosol] → L-Aspartate [cytosol] + Succinate [periplasm]
   Genes: dcuA [EcE24377A_4693] or dcuC [EcE24377A_0644] Closed in the default model.

291. Succintate transport via proton symport (3 H) (periplasm) (SUCCt2_3pp)
   3 H+ [periplasm] + Succinate [periplasm] → 3 H+ [cytosol] + Succinate [cytosol]
   Genes: dcuA [EcE24377A_4693]

292. Succinate transport out via proton antiport (periplasm) (SUCCt3pp)
   H+ [periplasm] + Succinate [cytosol] → H+ [cytosol] + Succinate [periplasm]

293. Tartrate/succinate antiporter (periplasm) (TARTRt7pp)
   Succinate [cytosol] + L-tartrate [periplasm] ⇌ Succinate [periplasm] + L-tartrate [cytosol]
   Genes: EcE24377A_3527

294. Succinate:fumarate antiporter (periplasm) (SUCFUMtpp)
   Fumarate [periplasm] + Succinate [cytosol] → Fumarate [cytosol] + Succinate [periplasm]
   Genes: dcuC [EcE24377A_0644] or dcuA [EcE24377A_4693] Closed in the default model.

295. Succinate:malate antiporter (periplasm) (SUCMALtpp)
   L-Malate [periplasm] + Succinate [cytosol] → L-Malate [cytosol] + Succinate [periplasm]
   Genes: dcuA [EcE24377A_4693] or dcuC [EcE24377A_0644] Closed in the default model.

296. L-malate transport out via proton antiport (periplasm) (MALt3pp)
   H+ [periplasm] + L-Malate [cytosol] → H+ [cytosol] + L-Malate [periplasm]

297. Malate transport via proton symport (2 H) (periplasm) (MALt2_2pp)
   2 H+ [periplasm] + L-Malate [periplasm] → 2 H+ [cytosol] + L-Malate [cytosol]
   Genes: dctA [EcE24377A_4016]

298. Malate transport via proton symport (3 H) (periplasm) (MALt2_3pp)
   3 H+ [periplasm] + L-Malate [periplasm] → 3 H+ [cytosol] + L-Malate [cytosol]
   Genes: dcuA [EcE24377A_4693]

299. D-carnitine transport via ABC system (periplasm) (CRNDabcpp)
   ATP [cytosol] + D-Carnitine [periplasm] + H2O [cytosol] → ADP [cytosol] + D-Carnitine [cytosol] + H+ [cytosol] + Phosphate [cytosol]
   Genes: proV [EcE24377A_2958] and proW [EcE24377A_2959] and proX [EcE24377A_2960]

300. D-carnitine outward transport (H+ antiport) (CRNDt2rpp)
   D-Carnitine [periplasm] + H+ [periplasm] ⇌ D-Carnitine [cytosol] + H+ [cytosol]
   Genes: proP [EcE24377A_4665]

301. L-carnitine/D-carnitine antiporter (periplasm) (CRNt8pp)
   D-Carnitine [cytosol] + L-Carnitine [periplasm] → D-Carnitine [periplasm] + L-Carnitine [cytosol]
   Genes: caiT [EcE24377A_0042]

302. L-cysteine export via ABC system (cytoplasm to periplasm) (CYSabc2pp), EC 3.6.3.21
   ATP [cytosol] + L-Cysteine [cytosol] + H2O [cytosol] → ADP [cytosol] + L-Cysteine [periplasm] + H+ [cytosol] + Phosphate [cytosol]
   Genes: cudC [EcE24377A_0959] and cydD [EcE24377A_0960]

303. L-cysteine uptake via ABC system (periplasm) (CYSabcpp), EC 3.6.3.21
   ATP [cytosol] + L-Cysteine [periplasm] + H2O [cytosol] → ADP [cytosol] + L-Cysteine [cytosol] + H+ [cytosol] + Phosphate [cytosol]

304. L-cysteine export via facilitated transport (CYStpp)
   L-Cysteine [cytosol] → L-Cysteine [periplasm]
   Genes: EcE24377A_2865 or eamA [EcE24377A_1741]

305. Formate transport via proton symport (uptake only, periplasm) (FORt2pp)
   Formate [periplasm] + H+ [periplasm] → Formate [cytosol] + H+ [cytosol]
   Genes: EcE24377A_1001 or fnt [EcE24377A_2774]

306. Formate transport via diffusion (cytoplasm to periplasm) (FORtppi)
   Formate [cytosol] → Formate [periplasm]
   Genes: EcE24377A_1001 or fnt [EcE24377A_2774]

307. Glutathione export via ABC system (cytoplasm to periplasm) (GTHRDabc2pp)
   ATP [cytosol] + Reduced glutathione [cytosol] + H2O [cytosol] → ADP [cytosol] + Reduced glutathione [periplasm] + H+ [cytosol] + Phosphate [cytosol]
   Genes: cudC [EcE24377A_0959] and cydD [EcE24377A_0960]

308. Reduced glutathione via ABC system (periplasm) (GTHRDabcpp)
   ATP [cytosol] + Reduced glutathione [periplasm] + H2O [cytosol] → ADP [cytosol] + Reduced glutathione [cytosol] + H+ [cytosol] + Phosphate [cytosol]
   Genes: gsiA [EcE24377A_0900] and gsiB [EcE24377A_0901] and gsiC [EcE24377A_0902] and gsiD [EcE24377A_0903]

309. Lactose transport via proton aniport (periplasm) (LCTSt3ipp)
   H+ [periplasm] + Lactose [cytosol] → H+ [cytosol] + Lactose [periplasm]
   Genes: setB [EcE24377A_2468] or setA [EcE24377A_0073] or sotB [EcE24377A_1730]

310. Lactose transport via proton symport (periplasm) (LCTStpp)
   H+ [periplasm] + Lactose [periplasm] ⇌ H+ [cytosol] + Lactose [cytosol]
   Genes: lacY [EcE24377A_0367]

311. Melibiose transport in via symport (periplasm) (MELIBt2pp)
   H+ [periplasm] + Melibiose [periplasm] → H+ [cytosol] + Melibiose [cytosol]
   Genes: melB [EcE24377A_4674]

312. Melibiose transport in via antiport (periplasm) (MELIBt3ipp)
   H+ [periplasm] + Melibiose [cytosol] → H+ [cytosol] + Melibiose [periplasm]
   Genes: sotB [EcE24377A_1730]

313. Spermidine transport via ABC system (periplasm) (SPMDabcpp), EC 3.6.3.31
   ATP [cytosol] + H2O [cytosol] + Spermidine [periplasm] → ADP [cytosol] + H+ [cytosol] + Phosphate [cytosol] + Spermidine [cytosol]
   Genes: (potA [EcE24377A_1289] and potB [EcE24377A_1288] and potC [EcE24377A_1247] and potD [EcE24377A_1246]) or (ydcS [EcE24377A_1619] and ydcT [EcE24377A_1620] and ydcU [EcE24377A_1621] and ydcV [EcE24377A_1622])

314. Spermidine transport out via proton antiport (periplasm) (SPMDt3pp)
   H+ [periplasm] + Spermidine [cytosol] → H+ [cytosol] + Spermidine [periplasm]
   Genes: mdtI [EcE24377A_1806] and mdtJ [EcE24377A_1807]

315. L-threonine transport via ABC system (periplasm) (THRabcpp)
   ATP [cytosol] + H2O [cytosol] + L-Threonine [periplasm] → ADP [cytosol] + H+ [cytosol] + Phosphate [cytosol] + L-Threonine [cytosol]
   Genes: livF [EcE24377A_3933] and livG [EcE24377A_3934] and livH [EcE24377A_3936] and livJ [EcE24377A_3942] and livM [EcE24377A_3935]

316. L-threonine efflux transport via proton antiport (periplasm) (THRt2pp)
   H+ [periplasm] + L-Threonine [cytosol] → H+ [cytosol] + L-Threonine [periplasm]
   Genes: rhtA [EcE24377A_0883] or rhtC [EcE24377A_4344]

317. L-threonine reversible transport via proton symport (periplasm) (THRt2rpp)
   H+ [periplasm] + L-Threonine [periplasm] ⇌ H+ [cytosol] + L-Threonine [cytosol]
   Genes: tdcC [EcE24377A_3590]

318. L-threonine  via sodium symport (periplasm) (THRt4pp)
   Sodium [periplasm] + L-Threonine [periplasm] → Sodium [cytosol] + L-Threonine [cytosol]
   Genes: sstT [EcE24377A_3557]

319. D-arabinose transport via proton antiport (periplasm) (DARBt3ipp)
   D Arabinose [cytosol] + H+ [periplasm] → D Arabinose [periplasm] + H+ [cytosol]
   Genes: sotB [EcE24377A_1730]

320. D-arabinose transport via proton symport (periplasm) (DARBt2rpp)
   D Arabinose [periplasm] + H+ [periplasm] ⇌ D Arabinose [cytosol] + H+ [cytosol]
   Genes: araE [EcE24377A_3162]

321. D-arabinose transport via ABC system (periplasm) (DARBabcpp)
   D Arabinose [periplasm] + ATP [cytosol] + H2O [cytosol] → ADP [cytosol] + D Arabinose [cytosol] + H+ [cytosol] + Phosphate [cytosol]
   Genes: araF [EcE24377A_2132] and araG [EcE24377A_2131] and araH [EcE24377A_2130]